Organism: Homo sapiens

Ligands in cell-cell communication lists:
(-)-alpha-Narcotine: listed by MetaLinksDB; metabolite binding; score 914
(±)-alpha-Narcotine: listed by MetaLinksDB; metabolite binding; score 911
2-Ethylpyrazine: listed by MetaLinksDB; metabolite binding; score 900
AGT (Angiotensinogen): listed by NicheNet v1; predicted
APLN (Apelin): listed by NicheNet v1; predicted
Amygdalin: listed by MetaLinksDB; metabolite binding; score 909
Arbutin: listed by MetaLinksDB; metabolite binding; score 900
C5 (Complement C5): listed by NicheNet v1; predicted
CCL19 (C-C motif chemokine 19): listed by NicheNet v1; predicted
CCL20 (C-C motif chemokine 20): listed by NicheNet v1; predicted
CCL21 (C-C motif chemokine 21): listed by NicheNet v1; predicted
CCL25 (C-C motif chemokine 25): listed by NicheNet v1; predicted
CCL27 (C-C motif chemokine 27): listed by NicheNet v1; predicted
CCL28 (C-C motif chemokine 28): listed by NicheNet v1; predicted
CCL5 (C-C motif chemokine 5): listed by NicheNet v1; predicted
CORT (Cortistatin): listed by NicheNet v1; predicted
CXCL10 (C-X-C motif chemokine 10): listed by NicheNet v1; predicted
CXCL11 (C-X-C motif chemokine 11): listed by NicheNet v1; predicted
CXCL12 (Stromal cell-derived factor 1): listed by NicheNet v1; predicted
CXCL13 (C-X-C motif chemokine 13): listed by NicheNet v1; predicted
CXCL16 (C-X-C motif chemokine 16): listed by NicheNet v1; predicted
CXCL2 (C-X-C motif chemokine 2): listed by NicheNet v1; predicted
CXCL3 (C-X-C motif chemokine 3): listed by NicheNet v1; predicted
CXCL5 (C-X-C motif chemokine 5): listed by NicheNet v1; predicted
CXCL6 (C-X-C motif chemokine 6): listed by NicheNet v1; predicted
CXCL9 (C-X-C motif chemokine 9): listed by NicheNet v1; predicted
Coumarin: listed by MetaLinksDB; metabolite binding; score 900
GAL (Galanin peptides): listed by NicheNet v1; predicted
INSL5 (Insulin-like peptide INSL5): listed by NicheNet v1; predicted
Isohumulone A: listed by MetaLinksDB; metabolite binding; score 900
NPY (Pro-neuropeptide Y): listed by NicheNet v1; predicted
PDYN (Proenkephalin-B): listed by NicheNet v1; predicted
PENK (Proenkephalin-A): listed by NicheNet v1; predicted
PF4 (Platelet factor 4): listed by NicheNet v1; predicted
PMCH (Pro-MCH): listed by NicheNet v1; predicted
PNOC (Prepronociceptin): listed by NicheNet v1; predicted
POMC (Pro-opiomelanocortin): listed by NicheNet v1; predicted
PPBP (Platelet basic protein): listed by NicheNet v1; predicted
PPY (Pancreatic polypeptide prohormone): listed by NicheNet v1; predicted
PYY (Peptide YY): listed by NicheNet v1; predicted
Quassin: listed by MetaLinksDB; metabolite binding; score 900
RLN3 (Relaxin-3): listed by NicheNet v1; predicted
SAA1 (Serum amyloid A-1 protein): listed by NicheNet v1; predicted
SST (Somatostatin): listed by NicheNet v1; predicted

Receptor: TAS2R4
Protein name: Taste receptor type 2 member 4